TFIID-beta complex
Homo sapiens, CORUM

Synonyms: TFIID(beta) transcription factor complex
Functions: nucleus; DNA-templated transcription initiation; regulation of DNA-templated transcription; regulation of RNA biosynthetic process
Purification: affinity chromatography technology; anti bait coimmunoprecipitation; electron microscopy; imaging technique
Reference: PMID 10591645

Subunits (12):
- TAF6 (TATA-box binding protein associated factor 6): Transcription initiation factor TFIID subunit 6
- TAF2 (TATA-box binding protein associated factor 2): Transcription initiation factor TFIID subunit 2
- TAF12 (TATA-box binding protein associated factor 12): Transcription initiation factor TFIID subunit 12
- TAF5 (TATA-box binding protein associated factor 5): Transcription initiation factor TFIID subunit 5
- TBP (TATA-box binding protein): TATA-box-binding protein
- TAF10 (TATA-box binding protein associated factor 10): Transcription initiation factor TFIID subunit 10
- TAF7 (TATA-box binding protein associated factor 7): Transcription initiation factor TFIID subunit 7
- TAF11 (TATA-box binding protein associated factor 11): Transcription initiation factor TFIID subunit 11
- TAF9 (TATA-box binding protein associated factor 9): Transcription initiation factor TFIID subunit 9
- TAF13 (TATA-box binding protein associated factor 13): Transcription initiation factor TFIID subunit 13
- TAF1 (TATA-box binding protein associated factor 1): Transcription initiation factor TFIID subunit 1
- TAF4 (TATA-box binding protein associated factor 4): Transcription initiation factor TFIID subunit 4
